MNXR153063: ganglioside galactosyltransferase

Reaction: UDP + a ganglioside GD1b (d18:1(4E)) = UDP-alpha-D-galactose + a ganglioside GD2 (d18:1(4E))
Not balanced or not checked.
EC numbers: 2.4.1.62 (ganglioside galactosyltransferase)

The same reaction in each source database:
- MetaCyc RXN-18278: UDP-alpha-D-galactose + a ganglioside GD2 => a ganglioside GD1b + UDP + H+
- Rhea 47568: a ganglioside GD2 (d18:1(4E)) + UDP-alpha-D-galactose = a ganglioside GD1b (d18:1(4E)) + UDP + H(+)
- ModelSEED rxn46960: UDP-D-galactopyranose + Ganglioside-GD2 = UDP + GD1b
